Pathway: protein lipoylation via endogenous pathway
Organism: Chromobacterium violaceum (strain ATCC 12472 / DSM 30191 / JCM 1249 / CCUG 213 / NBRC 12614 / NCIMB 9131 / NCTC 9757 / MK)

Class: Protein modification

Sub-pathway: protein N(6)-(lipoyl)lysine from octanoyl-[acyl-carrier-protein]
Step 1 of 2: Octanoyltransferase, gene lipB (CV_3096), UniProt Q7NTG0, EC 2.3.1.181
  octanoyl-[ACP] + L-lysyl-[protein] = N(6)-octanoyl-L-lysyl-[protein] + holo-[ACP] + H(+) [RHEA:17665]
  Location: Cytoplasm
  Function: Catalyzes the transfer of endogenously produced octanoic acid from octanoyl-acyl-carrier-protein onto the lipoyl domains of lipoate-dependent enzymes. Lipoyl-ACP can also act as a substrate although octanoyl-ACP is likely to be the physiological substrate.
  Evidence for the pathway: by sequence model
Step 2 of 2: Lipoyl synthase, gene lipA (CV_3097), UniProt Q7NTF9, EC 2.8.1.8
  [[Fe-S] cluster scaffold protein carrying a second [4Fe-4S](2+) cluster] + N(6)-octanoyl-L-lysyl-[protein] + 2 oxidized [2Fe-2S]-[ferredoxin] + 2 S-adenosyl-L-methionine + 4 H(+) = [[Fe-S] cluster scaffold protein] + N(6)-[(R)-dihydrolipoyl]-L-lysyl-[protein] + 4 Fe(3+) + 2 hydrogen sulfide + 2 5'-deoxyadenosine + 2 L-methionine + 2 reduced [2Fe-2S]-[ferredoxin] [RHEA:16585]
  Cofactors: [4Fe-4S] cluster
  Location: Cytoplasm
  Evidence for the pathway: by sequence model
